Isopentenyl diphosphate biosynthesis via DXP pathway in Bordetella petrii (strain ATCC BAA-461 / DSM 12804 / CCUG 43448 / CIP 107267 / Se-1111R)

Class: Isoprenoid biosynthesis

Sub-pathway: isopentenyl diphosphate from 1-deoxy-D-xylulose 5-phosphate
Step 1 of 6: 1-deoxy-D-xylulose 5-phosphate reductoisomerase, gene dxr (Bpet2529), UniProt A9INU2, EC 1.1.1.267
  1-deoxy-D-xylulose 5-phosphate + NADPH + H(+) => 2-C-methyl-D-erythritol 4-phosphate + NADP(+) [RHEA:13717]
  Cofactors: Mg(2+), Mn(2+)
  Function: Catalyzes the NADPH-dependent rearrangement and reduction of 1-deoxy-D-xylulose-5-phosphate (DXP) to 2-C-methyl-D-erythritol 4-phosphate (MEP).
  Evidence for the pathway: by sequence model
Step 2 of 6: 2-C-methyl-D-erythritol 4-phosphate cytidylyltransferase, gene ispD (Bpet1695), UniProt A9II44, EC 2.7.7.60
  2-C-methyl-D-erythritol 4-phosphate + CTP + H(+) = 4-CDP-2-C-methyl-D-erythritol + diphosphate [RHEA:13429]
  Function: Catalyzes the formation of 4-diphosphocytidyl-2-C-methyl-D-erythritol from CTP and 2-C-methyl-D-erythritol 4-phosphate (MEP).
  Evidence for the pathway: by sequence model
Step 4 of 6: 2-C-methyl-D-erythritol 2,4-cyclodiphosphate synthase, gene ispF (Bpet1696), UniProt A9II47, EC 4.6.1.12
  4-CDP-2-C-methyl-D-erythritol 2-phosphate = 2-C-methyl-D-erythritol 2,4-cyclic diphosphate + CMP [RHEA:23864]
  Cofactors: a divalent metal cation
  Function: Involved in the biosynthesis of isopentenyl diphosphate (IPP) and dimethylallyl diphosphate (DMAPP), two major building blocks of isoprenoid compounds. Catalyzes the conversion of 4-diphosphocytidyl-2-C-methyl-D-erythritol 2-phosphate (CDP-ME2P) to 2-C-methyl-D-erythritol 2,4-cyclodiphosphate (ME-CPP) with a corresponding release of cytidine 5-monophosphate (CMP).
  Evidence for the pathway: by sequence model
